Pathway figure: The neurovascular dysfunction associated with neurological disorders such as Alzheimer’s disease (AD)
Paper: The Role of a Neurovascular Signaling Pathway Involving Hypoxia-Inducible Factor and Notch in the Function of the Central Nervous System. Seunghee Kim, et al. Biomol Ther (Seoul). 2020 Jan;28(1):45-57. PMC6939687, Fig. 4

Caption: Mechanism of the neurovascular dysfunction associated with neurological disorders such as Alzheimer’s disease (AD). With increasing age, amyloid β (Aβ)-mediated oxidative stress may lead to reduction of the cerebral glucose uptake and metabolism through the decrease of the glucose transporter (GLUT)-1 and GLUT-3, which in turn reduces phosphoinositide 3-kinase/protein kinase B (PI3K/Akt) activity. The enhanced activation of glycogen synthase kinase 3β (GSK3β) induces amyloid precursor protein (APP) expression and increases Aβ formation. GSK3β also induces tau hyperphosphorylation, neurofibrillary tangle formation, and synapse elimination. HIF-1α phosphorylation and proteasomal degradation by GSK3β can result in decreased VEGF expression. A depleted neural stem cell population and VEGF signaling by loss of the HIF-Notch interplay may lead to neurovascular dysfunction.
